A mathematical model

Component drug
  values: ical_rescale = 1, ikr_rescale = 1
Component membrane
  values: V = -85.23 millivolt, R = 8314.47 joule per mole kelvin, T = 310 kelvin, F = 96485.3 coulomb per millimole, Cm = 0.185 microF, V_c = 0.016404 micrometre3, stim_start = 10 millisecond, stim_period = 1000 millisecond, stim_duration = 1 millisecond, stim_amplitude = 52 picoA per picoF
  i_Stim = {-stim_amplitude if time - floor(time / stim_period) * stim_period >= stim_start and time - floor(time / stim_period) * stim_period <= stim_start + stim_duration; otherwise 0}
  d(V)/dtime = (-1) / 1 * (i_K1 + i_to + i_Kr + i_Ks + i_CaL + i_NaK + i_Na + i_b_Na + i_NaCa + i_b_Ca + i_p_K + i_p_Ca + i_Stim + I_NaL)
Component reversal_potentials
  values: P_kna = 0.03
  E_Na = R * T / F * ln(Na_o / Na_i)
  E_K = R * T / F * ln(K_o / K_i)
  E_Ks = R * T / F * ln((K_o + P_kna * Na_o) / (K_i + P_kna * Na_i))
  E_Ca = 0.5 * R * T / F * ln(Ca_o / Ca_i)
Component inward_rectifier_potassium_current
  values: g_K1 = 5.405 nanoS per picoF
  alpha_K1 = 0.1 / (1 + exp(0.06 * (V - E_K - 200)))
  beta_K1 = (3 * exp(0.0002 * (V - E_K + 100)) + exp(0.1 * (V - E_K - 10))) / (1 + exp((-0.5) * (V - E_K)))
  xK1_inf = alpha_K1 / (alpha_K1 + beta_K1)
  i_K1 = g_K1 * xK1_inf * sqrt(K_o / 5.4) * (V - E_K)
Component rapid_time_dependent_potassium_current
  values: g_Kr = 0.153 nanoS per picoF, rescale = 2.65
  i_Kr = rescale * g_Kr * ikr_rescale * sqrt(K_o / 5.4) * Xr1 * Xr2 * (V - E_K)
Component rapid_time_dependent_potassium_current_Xr1_gate
  values: Xr1 = 0.00621
  xr1_inf = 1 / (1 + exp((-26 - V) / 7))
  alpha_xr1 = 450 / (1 + exp((-45 - V) / 10))
  beta_xr1 = 6 / (1 + exp((V + 30) / 11.5))
  tau_xr1 = 1 * alpha_xr1 * beta_xr1
  d(Xr1)/dtime = (xr1_inf - Xr1) / tau_xr1
Component rapid_time_dependent_potassium_current_Xr2_gate
  values: Xr2 = 0.4712
  xr2_inf = 1 / (1 + exp((V + 88) / 24))
  alpha_xr2 = 3 / (1 + exp((-60 - V) / 20))
  beta_xr2 = 1.12 / (1 + exp((V - 60) / 20))
  tau_xr2 = 1 * alpha_xr2 * beta_xr2
  d(Xr2)/dtime = (xr2_inf - Xr2) / tau_xr2
Component slow_time_dependent_potassium_current
  values: g_Ks = 0.392 nanoS per picoF, rescale = 0.41
  i_Ks = rescale * g_Ks * Xs^2 * (V - E_Ks)
Component slow_time_dependent_potassium_current_Xs_gate
  values: Xs = 0.0095
  xs_inf = 1 / (1 + exp((-5 - V) / 14))
  alpha_xs = 1400 / sqrt(1 + exp((5 - V) / 6))
  beta_xs = 1 / (1 + exp((V - 35) / 15))
  tau_xs = 1 * alpha_xs * beta_xs + 80
  d(Xs)/dtime = (xs_inf - Xs) / tau_xs
Component I_NaL
  values: mtV1 = 11.64 millivolt, mtV2 = 34.77 millivolt, mtD1 = 6.765, mtD2 = 8.552, mtV3 = 77.42 millivolt, mtV4 = 5.955 millivolt, mL = 0, hL = 1, thL = 200 millisecond, GNaL_b = 0.0075 nanoS per picoF, rescale = 3.18
  mLss = 1 / (1 + exp((-(V + 42.85)) / 5.264))
  tmL = 1 / (mtD1 * exp((V + mtV1) / mtV2) + mtD2 * exp((-(V + mtV3)) / mtV4))
  d(mL)/dtime = (mLss - mL) / tmL
  hLss = 1 / (1 + exp((V + 87.61) / 7.488))
  d(hL)/dtime = (hLss - hL) / thL
  GNaL = rescale * GNaL_b * 0.6
  I_NaL = GNaL * (V - E_Na) * mL * hL
Component fast_sodium_current
  values: g_Na = 14.838 nanoS per picoF
  i_Na = g_Na * m^3 * h * j * (V - E_Na)
Component fast_sodium_current_m_gate
  values: m = 0.00172
  m_inf = 1 / (1 + exp((-56.86 - V) / 9.03))^2
  alpha_m = 1 / (1 + exp((-60 - V) / 5))
  beta_m = 0.1 / (1 + exp((V + 35) / 5)) + 0.1 / (1 + exp((V - 50) / 200))
  tau_m = 1 * alpha_m * beta_m
  d(m)/dtime = (m_inf - m) / tau_m
Component fast_sodium_current_h_gate
  values: h = 0.7444
  h_inf = 1 / (1 + exp((V + 71.55) / 7.43))^2
  alpha_h = {0.057 * exp((-(V + 80)) / 6.8) if V < -40; otherwise 0}
  beta_h = {2.7 * exp(0.079 * V) + 310000 * exp(0.3485 * V) if V < -40; otherwise 0.77 / (0.13 * (1 + exp((V + 10.66) / (-11.1))))}
  tau_h = 1 / (alpha_h + beta_h)
  d(h)/dtime = (h_inf - h) / tau_h
Component fast_sodium_current_j_gate
  values: j = 0.7045
  j_inf = 1 / (1 + exp((V + 71.55) / 7.43))^2
  alpha_j = {((-25428) * exp(0.2444 * V) - 6.948e-06 * exp((-0.04391) * V)) * (V + 37.78) / 1 / (1 + exp(0.311 * (V + 79.23))) if V < -40; otherwise 0}
  beta_j = {0.02424 * exp((-0.01052) * V) / (1 + exp((-0.1378) * (V + 40.14))) if V < -40; otherwise 0.6 * exp(0.057 * V) / (1 + exp((-0.1) * (V + 32)))}
  tau_j = 1 / (alpha_j + beta_j)
  d(j)/dtime = (j_inf - j) / tau_j
Component sodium_background_current
  values: g_bna = 0.00029 nanoS per picoF
  i_b_Na = g_bna * (V - E_Na)
Component L_type_Ca_current
  values: g_CaL = 3.98e-05 litre per farad second, rescale = 0.79
  i_CaL = rescale * g_CaL * ical_rescale * d * f * f2 * fCass * 4 * (V - 15) * F^2 / (R * T) * (0.25 * Ca_ss * exp(2 * (V - 15) * F / (R * T)) - Ca_o) / (exp(2 * (V - 15) * F / (R * T)) - 1)
Component L_type_Ca_current_d_gate
  values: d = 3.373e-05
  d_inf = 1 / (1 + exp((-8 - V) / 7.5))
  alpha_d = 1.4 / (1 + exp((-35 - V) / 13)) + 0.25
  beta_d = 1.4 / (1 + exp((V + 5) / 5))
  gamma_d = 1 / (1 + exp((50 - V) / 20))
  tau_d = 1 * alpha_d * beta_d + gamma_d
  d(d)/dtime = (d_inf - d) / tau_d
Component L_type_Ca_current_f_gate
  values: f = 0.7888
  f_inf = 1 / (1 + exp((V + 20) / 7))
  tau_f = 1102.5 * exp((-(V + 27)^2) / 225) + 200 / (1 + exp((13 - V) / 10)) + 180 / (1 + exp((V + 30) / 10)) + 20
  d(f)/dtime = (f_inf - f) / tau_f
Component L_type_Ca_current_f2_gate
  values: f2 = 0.9755
  f2_inf = 0.67 / (1 + exp((V + 35) / 7)) + 0.33
  tau_f2 = 562 * exp((-(V + 27)^2) / 240) + 31 / (1 + exp((25 - V) / 10)) + 80 / (1 + exp((V + 30) / 10))
  d(f2)/dtime = (f2_inf - f2) / tau_f2
Component L_type_Ca_current_fCass_gate
  values: fCass = 0.9953
  fCass_inf = 0.6 / (1 + (Ca_ss / 0.05)^2) + 0.4
  tau_fCass = 80 / (1 + (Ca_ss / 0.05)^2) + 2
  d(fCass)/dtime = (fCass_inf - fCass) / tau_fCass
Component calcium_background_current
  values: g_bca = 0.000592 nanoS per picoF
  i_b_Ca = g_bca * (V - E_Ca)
Component transient_outward_current
  values: g_to = 0.073 nanoS per picoF
  i_to = g_to * r * s * (V - E_K)
Component transient_outward_current_s_gate
  values: s = 0.999998
  s_inf = 1 / (1 + exp((V + 20) / 5))
  tau_s = 85 * exp((-(V + 45)^2) / 320) + 5 / (1 + exp((V - 20) / 5)) + 3
  d(s)/dtime = (s_inf - s) / tau_s
Component transient_outward_current_r_gate
  values: r = 2.42e-08
  r_inf = 1 / (1 + exp((20 - V) / 6))
  tau_r = 9.5 * exp((-(V + 40)^2) / 1800) + 0.8
  d(r)/dtime = (r_inf - r) / tau_r
Component sodium_potassium_pump_current
  values: P_NaK = 2.724 picoA per picoF, K_mk = 1 millimolar, K_mNa = 40 millimolar, rescale = 2.08
  i_NaK = rescale * P_NaK * K_o / (K_o + K_mk) * Na_i / (Na_i + K_mNa) / (1 + 0.1245 * exp((-0.1) * V * F / (R * T)) + 0.0353 * exp((-V) * F / (R * T)))
Component sodium_calcium_exchanger_current
  values: K_NaCa = 1000 picoA per picoF, K_sat = 0.1, alpha = 2.5, gamma = 0.35, Km_Ca = 1.38 millimolar, Km_Nai = 87.5 millimolar, rescale = 2.67
  i_NaCa = rescale * K_NaCa * (exp(gamma * V * F / (R * T)) * Na_i^3 * Ca_o - exp((gamma - 1) * V * F / (R * T)) * Na_o^3 * Ca_i * alpha) / ((Km_Nai^3 + Na_o^3) * (Km_Ca + Ca_o) * (1 + K_sat * exp((gamma - 1) * V * F / (R * T))))
Component calcium_pump_current
  values: g_pCa = 0.1238 picoA per picoF, K_pCa = 0.0005 millimolar
  i_p_Ca = g_pCa * Ca_i / (Ca_i + K_pCa)
Component potassium_pump_current
  values: g_pK = 0.0146 nanoS per picoF
  i_p_K = g_pK * (V - E_K) / (1 + exp((25 - V) / 5.98))
Component calcium_dynamics
  values: Ca_i = 0.000106106 millimolar, Ca_o = 2 millimolar, Ca_SR = 3.56284 millimolar, Ca_ss = 0.000220921 millimolar, R_prime = 0.9073, k1_prime = 0.15 per millimolar2 per millisecond, k2_prime = 0.045 per millimolar per millisecond, k3 = 0.06 per millisecond, k4 = 0.005 per millisecond, EC = 1.5 millimolar, max_sr = 2.5, min_sr = 1, V_rel = 0.102 per millisecond, V_xfer = 0.0038 per millisecond, K_up = 0.00025 millimolar, V_leak = 0.00036 per millisecond, Vmax_up = 0.006375 millimolar per millisecond, Buf_c = 0.2 millimolar, K_buf_c = 0.001 millimolar, Buf_sr = 10 millimolar, K_buf_sr = 0.3 millimolar, Buf_ss = 0.4 millimolar, K_buf_ss = 0.00025 millimolar, V_sr = 0.001094 micrometre3, V_ss = 5.468e-05 micrometre3
  i_rel = V_rel * O * (Ca_SR - Ca_ss)
  i_up = Vmax_up / (1 + K_up^2 / Ca_i^2)
  i_leak = V_leak * (Ca_SR - Ca_i)
  i_xfer = V_xfer * (Ca_ss - Ca_i)
  O = k1 * Ca_ss^2 * R_prime / (k3 + k1 * Ca_ss^2)
  d(R_prime)/dtime = (-k2) * Ca_ss * R_prime + k4 * (1 - R_prime)
  k1 = k1_prime / kcasr
  k2 = k2_prime * kcasr
  kcasr = max_sr - (max_sr - min_sr) / (1 + (EC / Ca_SR)^2)
  Ca_i_bufc = 1 / (1 + Buf_c * K_buf_c / (Ca_i + K_buf_c)^2)
  Ca_sr_bufsr = 1 / (1 + Buf_sr * K_buf_sr / (Ca_SR + K_buf_sr)^2)
  Ca_ss_bufss = 1 / (1 + Buf_ss * K_buf_ss / (Ca_ss + K_buf_ss)^2)
  d(Ca_i)/dtime = Ca_i_bufc * ((i_leak - i_up) * V_sr / V_c + i_xfer - 1 * (i_b_Ca + i_p_Ca - 2 * i_NaCa) * Cm / (2 * 1 * V_c * F))
  d(Ca_SR)/dtime = Ca_sr_bufsr * (i_up - (i_rel + i_leak))
  d(Ca_ss)/dtime = Ca_ss_bufss * ((-1) * i_CaL * Cm / (2 * 1 * V_ss * F) + i_rel * V_sr / V_ss - i_xfer * V_c / V_ss)
Component sodium_dynamics
  values: Na_i = 10.1208 millimolar, Na_o = 140 millimolar
  d(Na_i)/dtime = (-1) * (i_Na + i_b_Na + 3 * i_NaK + 3 * i_NaCa + I_NaL) / (1 * V_c * F) * Cm
Component potassium_dynamics
  values: K_i = 135.38 millimolar, K_o = 5.4 millimolar
  d(K_i)/dtime = (-1) * (i_K1 + i_to + i_Kr + i_Ks + i_p_K + i_Stim - 2 * i_NaK) / (1 * V_c * F) * Cm

This is Alternans and spiral breakup in a human ventricular tissue model (CellML model, repository CardiacModelling/APD90_ex_vivo_vs_in_silico).

Publication: PMID 16565318

This is the EPICARDIAL CELL VARIANT of the model. This model was created by Penny Noble of Oxford University and is known to read in COR and PCEnv. A stimulus protocol has been added that allows the model to simulate multiple action potentials at 1Hz.
ABSTRACT: Ventricular fibrillation (VF) is one of the main causes of death in the Western world. According to one hypothesis, the chaotic excitation dynamics during VF are the result of dynamical instabilities in action potential duration (APD) the occurrence of which requires that the slope of the APD restitution curve exceeds 1. Other factors such as electrotonic coupling and cardiac memory also determine whether these instabilities can develop. In this paper we study the conditions for alternans and spiral breakup in human cardiac tissue. Therefore, we develop a new version of our human ventricular cell model, which is based on recent experimental measurements of human APD restitution and includes a more extensive description of intracellular calcium dynamics. We apply this model to study the conditions for electrical instability in single cells, for reentrant waves in a ring of cells, and for reentry in two-dimensional sheets of ventricular tissue. We show that an important determinant for the onset of instability is the recovery dynamics of the fast sodium current. Slower sodium current recovery leads to longer periods of spiral wave rotation and more gradual conduction velocity restitution, both of which suppress restitution-mediated instability. As a result, maximum restitution slopes considerably exceeding 1 (up to 1.5) may be necessary for electrical instability to occur. Although slopes necessary for the onset of instabilities found in our study exceed 1, they are within the range of experimentally measured slopes. Therefore, we conclude that steep APD restitution-mediated instability is a potential mechanism for VF in the human heart.
The original paper reference is cited below:
Alternans and spiral breakup in a human ventricular tissue model, K.H.W.J. ten Tusscher, A.V. Panfilov, Sep 2006, American Journal of Physiology, Heart and Circulatory Physiology, 291 3, H1088-1100. PubMed ID: 16565318